MNXR186540: ferredoxin hydrogenase

Reaction: H2 + 2 Oxidized-ferredoxins = 2 H(+) + 2 Reduced-ferredoxins
Mass and charge balanced.
EC numbers: 1.12.7.2 (ferredoxin hydrogenase)

The same reaction in each source database:
- ModelSEED rxn45849: H2 + 2 Oxidized-ferredoxins = 2 H+ + 2 Reduced-ferredoxins
